# FabR regulon

Organism: Vibrio harveyi ATCC BAA-1116
Source: RegPrecise 3
Regulator type: Transcription factor
Regulation mode: repressor
Size: 6 genes in 6 operons
Method: comparative genomics reconstruction; positions are relative to the first gene's start codon

Regulated operons:
- COG2030. Site: AGTAAACATGTGTTCGCC at -99 (score 4.5). Genes: COG2030 (VIBHAR_05460): Putative acyl dehydratase, COG2030.
- fadL. Sites: GGCGCACACGTGTAATCA at -215 (score 4.8); GACTCACAGGTGTTCGCT at -183 (score 4.8). Genes: fadL (VIBHAR_03125): Long-chain fatty acid transport protein.
- fabA. Site: AGCGTACACGTGTTCACT at -52 (score 5.7). Genes: fabA (VIBHAR_02332): 3-hydroxydecanoyl-[acyl-carrier-protein] dehydratase (EC 4.2.1.60).
- hyIII. Site: AGCTTACACGTGTACGCT at -20 (score 6.3). Genes: hyIII (VIBHAR_00397): COG1272: Predicted membrane protein hemolysin III homolog.
- lcfH. Sites: AGGTTACACTTGTGCGCT at -58 (score 4.6); AGCTTACGCCTGTAAGCC at -35 (score 5). Genes: lcfH (VIBHAR_00824): putative long-chain-fatty-acid--CoA ligase (EC 6.2.1.3).
- OLE1. Sites: GACTTACACGTGTACGCT at -62 (score 5.7); GGCGTACAGTTGTTAGCT at -36 (score 5.5). Genes: OLE1 (VIBHAR_06094): Fatty acid desaturase (EC 1.14.19.1).

Biological process: Fatty acid biosynthesis
Effector: Unsaturated acyl-ACP; Unsaturated acyl-CoA
Regulator family: TetR
Regulator locus tag: VIBHAR_00264
Regulog: FabR - Vibrionales
